Pathway figure: FOXP1-induced CLRN1-AS1 suppressed pituitary prolactinoma by acting as a ceRNA to regulate DKK1/Wnt/Beta-catenin pathway
Paper: FOXP1-induced lncRNA CLRN1-AS1 acts as a tumor suppressor in pituitary prolactinoma by repressing the autophagy via inactivating Wnt/β-catenin signaling pathway. Chao Wang, et al. Cell Death Dis. 2019 Jul;10(7):499. PMC6591247, F8
Candidate Homo sapiens genes, from OCR of the figure and alias matching: CLRN1-AS1, FOXP1, DKK1

Caption: FOXP1-induced CLRN1-AS1 suppressed pituitary prolactinoma by acting as a ceRNA to regulate DKK1/Wnt/β-catenin pathway
